# class a rhodopsin peptide prolactin releasing peptide
Organism: Homo sapiens
Source: GPCRdb, functional category of intercellular communication
Parent category: receptor

Members (1):
1. PRLHR